Map3k12 (mitogen-activated protein kinase kinase kinase 12)
Mus musculus, PhosphoSitePlus kinase-substrate dataset

Notation: residue and position, then seven residues on each side, with modifiable residues in lower case

Substrates (1):
- Map2k4 (mitogen-activated protein kinase kinase 4): T259 LVDsIAKtRDAGCRP in Pkinase (in vitro); S255 ISGQLVDsIAKtRDA in Pkinase (in vitro)
